Toluate + Oxygen + NADPH + H+ <=> cis-1,2-Dihydroxy-4-methylcyclohexa-3,5-diene-1-carboxylate + NADP+
KEGG reaction R05291

[Equation]
Toluate + Oxygen + NADPH + H+ <=> cis-1,2-Dihydroxy-4-methylcyclohexa-3,5-diene-1-carboxylate + NADP+

[Compounds]
- NADPH (C00005, C21H30N7O17P3)
- NADP+ (C00006, C21H29N7O17P3)
- Oxygen (C00007, O2)
- H+ (C00080, H)
- Toluate (C01454, C8H8O2)
- cis-1,2-Dihydroxy-4-methylcyclohexa-3,5-diene-1-carboxylate (C06729, C8H10O4)

[Substrate-product pairs]
- NADPH / NADP+ (RC00001)
- Toluate / cis-1,2-Dihydroxy-4-methylcyclohexa-3,5-diene-1-carboxylate (RC00270)

[Pathways]
- Xylene degradation (map00622)
- Metabolic pathways (map01100)
- Microbial metabolism in diverse environments (map01120)
- Degradation of aromatic compounds (map01220)

[Enzymes]
- (EC 1.14.12.-)

[Orthologs]
- benzoate/toluate 1,2-dioxygenase subunit alpha (benA-xylX, K05549)
- benzoate/toluate 1,2-dioxygenase subunit beta (benB-xylY, K05550)
- benzoate/toluate 1,2-dioxygenase reductase component (benC-xylZ, K05784)

[Comment]
- NADH (see R05290)
